Regulon: NrdR regulon
Species: Photorhabdus luminescens subsp. laumondii TTO1
Database: RegPrecise 3
Biological process: Ribonucleotide reductases
Effector: Deoxyribonucleotides
Regulator family: NrdR
Regulator locus tag: plu3900
Regulog: NrdR - Enterobacteriales
Regulator type: Transcription factor
Regulation mode: repressor
Size: 9 genes in 3 operons
Method: comparative genomics reconstruction; positions are relative to the first gene's start codon

Regulated operons:
Operon nrdA-nrdB-yfaE
  Sites: TAACATTATCTTGTTG at -178 (score 3.2); CCCCTACATATTGTGT at -146 (score 5.6)
  nrdA (plu3052): Ribonucleotide reductase of class Ia (aerobic), alpha subunit (EC 1.17.4.1)
  nrdB (plu3053): Ribonucleotide reductase of class Ia (aerobic), beta subunit (EC 1.17.4.1)
  yfaE (plu3054): ferredoxin
Operon nrdH-nrdI-nrdE-nrdF
  Sites: ACACCATATATAGTGC at -133 (score 4.6); TCACTACATATAGTAT at -102 (score 5.6)
  nrdH (plu1287): Glutaredoxin-like protein NrdH, required for reduction of Ribonucleotide reductase class Ib
  nrdI (plu1286): Ribonucleotide reductase stimulatory protein NrdI
  nrdE (plu1285): Ribonucleotide reductase of class Ib (aerobic), alpha subunit (EC 1.17.4.1)
  nrdF (plu1284): Ribonucleotide reductase of class Ib (aerobic), beta subunit (EC 1.17.4.1)
Operon nrdD-nrdG
  Sites: TTACTATATATTGTGT at -119 (score 5.1); AGACTATATATAGCAA at -88 (score 3.8)
  nrdD (plu4499): Ribonucleotide reductase of class III (anaerobic), large subunit (EC 1.17.4.2)
  nrdG (plu4500): Ribonucleotide reductase of class III (anaerobic), activating protein (EC 1.97.1.4)
